Pathway figure: Mechanisms of action of immunomodulating agents
Paper: The Janus Face of Tumor Microenvironment Targeted by Immunotherapy. Maria Buoncervello, et al. Int J Mol Sci. 2019 Sep;20(17):4320. PMC6747403, F2

Caption: Mechanisms of action of immunomodulating agents. (A) CTLA-4 and PD-1 pathway blockade. CTLA-4 blockade allows activation and proliferation of tumor-specific T cells and reduces Treg-mediated immunosuppression. PD-1 pathway blockade reestablishes the activity of quiescent tumor-specific T cells and stimulates T cell migration and proliferation. (B) To generate DC cancer vaccines, DCs are harvested from patients by leukapheresis, maturated ex vivo and, in some cases, loaded with tumor antigens before reinfusion into patients. At TME and lymph node levels, DCs present tumor antigens to tumor-specific T cells, resulting in T cell activation and expansion. (C) CAR T cells carry modularly constructed fusion receptors that recognize specific antigen on cancer cells; upon binding, the intracellular signaling domains induce signal transduction cascades stimulating antitumor T cell activities. CTLA-4, cytotoxic T-lymphocyte–associated antigen 4; DC, dendritic cell; MHC, major histocompatibility complex; PD-1, programmed death 1; PD-L1, programmed death ligand 1; TCR, T-cell receptor; TAA, Tumor associated Antigen.
